EC 3.4.24.67: choriolysin H (BRENDA)
Reaction: Hydrolysis of the inner layer of fish egg envelope. Also hydrolysis of casein and small molecule substrates such as succinyl-Leu-Leu-Val-Tyr-/-7-(4-methyl)coumarylamide
Class: Hydrolases > Acting on peptide bonds (peptidases) > Metalloendopeptidases
Synonyms: More, Teleost hatching enzyme (component), High choriolytic enzyme, hatching enzyme, chorionase, HCE, HCE-1, embryo-specific hatching enzyme, medaka hatching enzyme, MHCE, PHE, HCE1, HCE2, ZHE1, FHCE1, FHCE2

Protein:
- Oryzias latipes, Anguilla japonica, Fundulus heteroclitus, Danio rerio, Xiphophorus maculatus, Hippocampus abdominalis, Rhabdoblennius nitidus [Kudo 2004, Hiroi 2004, Kawaguchi 2005, Yasumasu 2004, Sano 2008, Kawaguchi 2010, Yasumasu 2010, Kawaguchi 2015, Kawaguchi 2016, Sano 2019]
- flounder; Paralichthys olivaceus [Shi 2006]
- medaka, teleost fish, orange-red variety; Oryzias latipes [Yasumasu 1992a, Yasumasu 1989a, Yasumasu 1989b, Lee 1994]
- orange-red variety of medaka; Oryzias latipes [Kawaguchi 2006]
- hceb (P31581) (medaka, teleost fish, orange-red variety); Oryzias latipes [Yasumasu 1992b]
- Q8AY25; Chrysiptera parasema [Olivotto 2004]
- SsHCE1 (B0I2Z7), SsHCE2 (B0I2Z8); Sebastes schlegelii [Kawaguchi 2008]

Natural substrates and products:
- chorion + H2O -> ? (catalyzes choriolytic swelling); Oryzias latipes [Lee 1994]
- chorion + H2O -> ? (concerted action with other component of hatching enzyme, i.e. choriolysin L, EC 3.4.24.66); Oryzias latipes [Yasumasu 1989a, Lee 1994]
- chorion + H2O -> ? (embryo-secreted enzyme); Oryzias latipes [Yasumasu 1989a]
- chorion + H2O -> ? (specific substrate, the hatching enzyme is secreted from embryos for digesting their protective extracellular coats); Paralichthys olivaceus [Shi 2006]

Substrates and products:
- N-tert-butoxycarbonyl-Ile-Glu-Gly-Arg 4-methylcoumarin 7-amide, N-tert-butoxycarbonyl-Ser-Thr-Arg 4-methylcoumarin 7-amide, N-tert-butoxycarbonyl-Glu-Lys-Lys 4-methylcoumarin 7-amide, succinyl-Gly-Pro 4-methylcoumarin 7-amide or Leu 4-methylcoumarin 7-amide; Oryzias latipes [Yasumasu 1989a]
- cleavage sites of FHCE and FLCE on egg envelope subunit proteins are determined by comparing the N-terminal amino acid sequences of digests with the sequences deduced from the cDNAs for egg envelope subunit proteins. FHCE and FLCE cleave different sites of the subunit proteins. FHCE efficiently cleaves the Pro-X-Y repeat regions into tripeptides to dodecapeptides to swell the envelope; Fundulus heteroclitus [Kawaguchi 2010]
- cleavage sites of HCE and LCE on the egg envelope that are primarily constructed of two groups of subunit proteins, ZI-1,2 and ZI-3, are determined. HCE cleaves the N-terminal region of ZI-1,2 and ZI-3, mainly the Pro-Xaa-Yaa repeat sequence of ZI-1,2 into hexapeptides, but not the site within a zona pellucida (ZP) domain that is considered to be the core structure of the egg envelope. The cleavage of the N-terminal regions results in swelling and softening of the envelope; Oryzias latipes [Yasumasu 2010]
- exhibits choriolytic and proteolytic activity; Oryzias latipes [Yasumasu 1989a]
- isoform ZHE1 cleaves the peptide bonds at the C-terminal side of Arg, Tyr, Asn, Trp, Ala, Asp, Phe and Gly; Danio rerio [Sano 2008]
- no substrates are chorion of unfertilized eggs; Oryzias latipes [Lee 1994]
- swollen chorion; Oryzias latipes [Yasumasu 1989b]
- the enzyme is a trypsin-type serine protease; Paralichthys olivaceus [Shi 2006]
- unfertilized egg envelope (UFE) is digested by one of the enzymes FHCE1/2 or FLCE; Fundulus heteroclitus [Kawaguchi 2010]
- Benzoyl-Arg 4-methylcoumarin 7-amide + H2O -> ? (hydrolysis at about 3% the rate of succinyl-Leu-Leu-Val-Tyr 4-methylcoumarin 7-amide); Oryzias latipes [Yasumasu 1989a]
- benzyloxycarbonyl-Ala-Ala-Asn-4-methylcoumarin 7-amide + H2O -> ? (about 8.5% of the rate with benzyloxycarbonyl-Phe-Arg-4-methylcoumarin 7-amide); Danio rerio [Sano 2008]
- benzyloxycarbonyl-Phe-Arg-4-methylcoumarin 7-amide + H2O -> benzyloxycarbonyl-Phe + Arg-4-methylcoumarin 7-amide; Danio rerio [Sano 2008]
- Benzyloxycarbonyl-Phe-Ser-Arg 4-methylcoumarin 7-amide + H2O -> ? (hydrolysis at about 2% the rate of succinyl-Leu-Leu-Val-Tyr 4-methylcoumarin 7-amide); Oryzias latipes [Yasumasu 1989a]
- benzyloxycarbonyl-Val-Pro-Arg-4-methylcoumaryl-7-amide + H2O -> ? (preferred by HCE1); Fundulus heteroclitus [Kawaguchi 2005]
- casein + H2O -> ?; Oryzias latipes, Fundulus heteroclitus, Paralichthys olivaceus, Danio rerio [Yasumasu 1989b, Kawaguchi 2005, Yasumasu 2004, Shi 2006, Sano 2008]
- chorion + H2O -> ?; Oryzias latipes [Yasumasu 2004]
- chorion + H2O -> ? (moderate digestion by both HCE isoforms); Fundulus heteroclitus [Kawaguchi 2005]
- chorion + H2O -> ? (of Paralichthys olivaceus, specific substrate); Paralichthys olivaceus [Shi 2006]
- Chorion + H2O -> Swollen chorion + ?; Oryzias latipes [Yasumasu 1992a, Yasumasu 1992b, Yasumasu 1989a]
- Chorion + H2O -> Swollen chorion + ? (enzyme binds stoichiometrically to chorion (0.012 mg HCE/20 mg chorion) and remains bound to swollen chorion at pH 7.5 and is released at pH 10.2); Oryzias latipes [Yasumasu 1989b]
- Chorion + H2O -> Swollen chorion + ? (i.e. fish egg envelope, hardened chorion of fertilized eggs, isolated from blastulae; product: swollen chorion + unique proline-rich polypeptides); Oryzias latipes [Lee 1994]
- EVLPLDNPPPA + H2O -> EVLPLD + NPPPA (specific activity: 0.98 nmol/min/microgram protein); Fundulus heteroclitus [Kawaguchi 2010]
- EVLPLDNPPPA + H2O -> EVLPLD + NPPPA (specific activity: 1.07 nmol/min/microgram protein); Fundulus heteroclitus [Kawaguchi 2010]
- GSKTPQDPTQQ + H2O -> GSKTPQ + DPTQQ (location: Q39/D40 in ChgL (ZI-3). Specific activity: 28.5 nmol/30min/microgram enzyme); Oryzias latipes [Yasumasu 2010]
- KLMLKAPEPF + H2O -> KLMLK + APEPF (synthetic peptide substrate designed according to cleavage site in egg envelope protein. Cleavage at 7.6% of the rate with TVQQSDYLIK); Danio rerio [Sano 2008]
- N-tert-Butoxycarbonyl-Val-Pro-Arg 4-methylcoumarin 7-amide + H2O -> ? (hydrolysis at about 12% the rate of succinyl-Leu-Leu-Val-Tyr 4-methylcoumarin 7-amide); Oryzias latipes [Yasumasu 1989a]
- NPQVPQYPSKPQ + H2O -> NPQVPQ + YPSKPQ (Pro-Xaa-Yaa repeat sequence ZI-1,2. Specific activity: 43.7 nmol/30min/microgram enzyme); Oryzias latipes [Yasumasu 2010]
- NPQVPQYPSKPQ + H2O -> NPQVPQ + YPSKPQ (synthetic peptide substrate designed according to cleavage site in egg envelope protein. Cleavage at 17% of the rate with TVQQSDYLIK); Danio rerio [Sano 2008]
- NPSYPQNPSYPQ + H2O -> NPSYPQ + NPSYPQ (Pro-Xaa-Yaa repeat sequence ZI-1,2. Specific activity: 81.7 nmol/30min/microgram enzyme); Oryzias latipes [Yasumasu 2010]
- NPSYPQNPSYPQ + H2O -> NPSYPQ + NPSYPQ (synthetic peptide substrate designed according to cleavage site in egg envelope protein. Cleavage at 32% of the rate with TVQQSDYLIK); Danio rerio [Sano 2008]
- Peptidyl 4-methylcoumarin 7-amides + H2O -> ? (i.e. MCA-peptides); Oryzias latipes [Yasumasu 1989a]
- PGKNPNTPPIG + H2O -> PGKNPN + TPPIG (location: N220/T221 in ChgH (ZI-1,2). Specific activity: 11.3 nmol/30min/microgram enzyme); Oryzias latipes [Yasumasu 2010]
- PLPVRVEEVV + H2O -> PLPVR + VEEVV (synthetic peptide substrate designed according to cleavage site in egg envelope protein. Cleavage at 38% of the rate with TVQQSDYLIK); Danio rerio [Sano 2008]
- PSKRPEAPGVP + H2O -> PSKRPE + APGVP (specific activity: 0.95 nmol/min/microgram protein); Fundulus heteroclitus [Kawaguchi 2010]
- PSKRPEAPGVP + H2O -> PSKRPE + APGVP (specific activity: 1.4 nmol/min/microgram protein); Fundulus heteroclitus [Kawaguchi 2010]
- QTPSYPQQ + H2O -> QTPS + YPQQ (specific activity: 11.6 nmol/min/microgram protein); Fundulus heteroclitus [Kawaguchi 2010]
- QTPSYPQQ + H2O -> QTPS + YPQQ (specific activity: 13.7 nmol/min/microgram protein); Fundulus heteroclitus [Kawaguchi 2010]
- SAPVVRTSQAV + H2O -> NPQVPQ + YPSKPQ (synthetic substrate generated from the 25 kDa product in hatching liquid with an inefficient cleavage site); Oryzias latipes [Yasumasu 2010]
- SKPQYPNP + H2O -> SKPQ + YPNP (specific activity: 16.0 nmol/min/microgram protein); Fundulus heteroclitus [Kawaguchi 2010]
- SKPQYPNP + H2O -> SKPQ + YPNP (specific activity: 23.2 nmol/min/microgram protein); Fundulus heteroclitus [Kawaguchi 2010]
- Suc-Leu-Leu-Val-Tyr-4-methylcoumarin-7-amide + H2O -> ?; Oryzias latipes [Yasumasu 2004]
- Succinyl-Ala-Ala-Pro-Phe 4-methylcoumarin 7-amide + H2O -> ? (hydrolysis at about 13% the rate of succinyl-Leu-Leu-Val-Tyr 4-methylcoumarin 7-amide); Oryzias latipes [Yasumasu 1989a]
- Succinyl-Ala-Pro-Ala 4-methylcoumarin 7-amide + H2O -> ? (hydrolysis at about 45% the rate of succinyl-Leu-Leu-Val-Tyr 4-methylcoumarin 7-amide); Oryzias latipes [Yasumasu 1989a]
- succinyl-Ala-Pro-Ala-4-methylcoumaryl-7-amide + H2O -> ? (best substrate for both isoforms of HCE); Fundulus heteroclitus [Kawaguchi 2005]
- succinyl-Ile-Ile-Trp-4-methylcoumarin 7-amide + H2O -> ? (about 5.7% of the rate with benzyloxycarbonyl-Phe-Arg-4-methylcoumarin 7-amide); Danio rerio [Sano 2008]
- Succinyl-Leu-Leu-Val-Tyr 4-methylcoumarin 7-amide + H2O -> Succinyl-Leu-Leu-Val-Tyr + 7-amino-4-methylcoumarin (best substrate of peptidyl 4-methylcoumarin 7-amides); Oryzias latipes [Yasumasu 1989a]
- succinyl-Leu-Leu-Val-Tyr-4-methylcoumarin 7-amide + H2O -> ? (about 40% of the rate with benzyloxycarbonyl-Phe-Arg-4-methylcoumarin 7-amide); Danio rerio [Sano 2008]
- succinyl-Leu-Leu-Val-Tyr-4-methylcoumaryl-7-amide + H2O -> ? (preferred by HCE2); Fundulus heteroclitus [Kawaguchi 2005]
- t-butyloxycarbonyl-Phe-Ser-Arg-4-methylcoumarin 7-amide + H2O -> ? (about 9% of the rate with benzyloxycarbonyl-Phe-Arg-4-methylcoumarin 7-amide); Danio rerio [Sano 2008]
- TVQQSDYLIK + H2O -> TVQQS + DYLIK (synthetic peptide substrate designed according to cleavage site in egg envelope protein); Danio rerio [Sano 2008]
- VPFELRYPVPA + H2O -> VPFELR + YPVPA (specific activity: 0.05 nmol/min/microgram protein); Fundulus heteroclitus [Kawaguchi 2010]
- YPSKPQTPTET + H2O -> YPSKPQ + TPTET (specific activity: 0.35 nmol/min/microgram protein); Fundulus heteroclitus [Kawaguchi 2010]
- YPSKPQTPTET + H2O -> YPSKPQ + TPTET (specific activity: 0.66 nmol/min/microgram protein); Fundulus heteroclitus [Kawaguchi 2010]
- ZP2 + H2O -> ? (zebrafish egg envelope glycoprotein, cleavage at Ser47/Asp48 and Arg66/Val67 in the unfertilized egg, at Gln79/Ala80 in the fertilized egg); Danio rerio [Sano 2008]
- ZP3 + H2O -> ? (zebrafish egg envelope glycoprotein, cleavage at Gln79/Ala80 in the unfertilized egg, at Gln67/Ala68 in the fertilized egg); Danio rerio [Sano 2008]

Metals and ions:
- copper barely detectable by atom absorption analysis and no cobalt, iron or manganese detected by inductively coupled plasma emission analysis; Oryzias latipes [Yasumasu 1989a]
- no effect by Zn2+ at 5 mM; Paralichthys olivaceus [Shi 2006]
- Ca2+; Oryzias latipes [Yasumasu 2004]
- Ca2+ (450% activation at 2 mM); Paralichthys olivaceus [Shi 2006]
- Calcium (0.00286-0.00296 mg/mg protein, inductively coupled plasma emission analysis); Oryzias latipes [Yasumasu 1989a]
- Cu2+ (high concentrations reactivate EDTA-inactivated apoenzyme); Oryzias latipes [Yasumasu 2004]
- Magnesium (0.00063-0.00076 mg/mg protein, inductively coupled plasma emission analysis); Oryzias latipes [Yasumasu 1989a]
- Mg2+; Oryzias latipes [Yasumasu 2004]
- Mg2+ (180% activation at 2 mM); Paralichthys olivaceus [Shi 2006]
- Zinc (0.00127-0.00143 mg/mg protein, inductively coupled plasma emission analysis); Oryzias latipes [Yasumasu 1989a]
- Zn2+ (low concentrations reactivate EDTA-inactivated apoenzyme); Oryzias latipes [Yasumasu 2004]
- Zn2+ (zinc endopeptidase); Oryzias latipes [Kawaguchi 2006]

Inhibitors (-):
- no inhibition by monoiodoacetamide, monoiodoacetic acid or diisopropyl fluorophosphate; Oryzias latipes [Yasumasu 1989a]
- not inhibited by DFP, iodoacetamide or iodoacetic acid; Oryzias latipes [Yasumasu 2004]
- not inhibitory: diisopropylfluorophosphate, iodoacetic acid; Danio rerio [Sano 2008]
- the enzyme is very sensitive to trypsin-specific inhibitors, especially serine protease-specific inhibitors; Paralichthys olivaceus [Shi 2006]
- Anti-HCE antibody (inhibits choriolytic swelling and binding to chorion, no effect on caseinolytic activity); Oryzias latipes [Yasumasu 1989b]
- antichoriolysin H (inhibits both choriolytic activity and binding to the egg envelope, does not affect caseinolytic activity); Oryzias latipes [Yasumasu 2004]
- bestatin; Paralichthys olivaceus [Shi 2006]
- chymostatin; Paralichthys olivaceus [Shi 2006]
- Cu2+ (about 95% inhibition at 5 mM); Paralichthys olivaceus [Shi 2006]
- EDTA (1 mM, complete inhibition); Danio rerio [Sano 2008]
- EDTA (90% inhibition at 20 mM, 75% at 10 mM); Paralichthys olivaceus [Shi 2006]
- EDTA (inhibits caseinolytic or choriolytic activity at 1 mM); Oryzias latipes [Yasumasu 2004]
- EDTA (succinyl-Leu-Leu-Val-Tyr 4-methylcoumarin 7-amide as substrate, 0.8 mM ZnCl2 restores or 80 mM CuCl2 partially restores, not NiCl2, MgCl2 or CaCl2); Oryzias latipes [Yasumasu 1989a]
- iodoacetamide; Paralichthys olivaceus [Shi 2006]
- leupeptin; Paralichthys olivaceus [Shi 2006]
- lima bean trypsin-chymotrypsin inhibitor (LBTI); Paralichthys olivaceus [Shi 2006]
- NEM; Paralichthys olivaceus [Shi 2006]
- ovomucoid; Paralichthys olivaceus [Shi 2006]
- p-APMSF; Paralichthys olivaceus [Shi 2006]
- pepstatin A; Paralichthys olivaceus [Shi 2006]
- PMSF; Paralichthys olivaceus [Shi 2006]
- soybean trypsin-chymotrypsin inhibitor (SBTI); Paralichthys olivaceus [Shi 2006]
- TLCK; Paralichthys olivaceus [Shi 2006]
- TPCK; Paralichthys olivaceus [Shi 2006]

KM:
- 4.28 mM for casein (pH 7.0, 35°C); Paralichthys olivaceus [Shi 2006]
- 480 mM for NPQVPQYPSKPQ (pH 8.0, 30°C); Oryzias latipes [Yasumasu 2010]

Specific activity:
- purified native enzyme, 295.88 A280/mg/min; Paralichthys olivaceus [Shi 2006]
- 900 µmol/min/mg; Danio rerio [Sano 2008]

Function:
- evolution (only gene expression of high choriolytic enzyme (HCE) and not of low choriolytic enzyme (LCE),is detected. The seahorse LCE gene is pseudogenized during evolution); Hippocampus abdominalis [Kawaguchi 2016]
- physiological function (generally high choriolytic enzyme (HCE) and low choriolytic enzyme (LCE) cooperatively digest the egg envelope, that is, HCE swells and softens the egg envelope by its proteolytic action, and then, LCE completely digests the swollen envelope. Gene cloning analysis reveals that in Xiphophorus maculatus the LCE is pseudogenized since open reading frame is not complete. Thus, the hatching of black rockfish is performed only by HCE, that is, after the egg envelope is swelled and softened by HCE, the embryos ruptured the envelope by their movement); Xiphophorus maculatus [Kawaguchi 2015]
- physiological function (the egg envelope is cooperatively solubilized by high choriolytic enzyme (HCE) and low choriolytic enzyme (LCE). High choriolytic enzyme swells the intact egg envelope, and then low choriolytic enzyme solubilizes the swollen envelope. The lower expression level of LCE but also different components of the egg-envelope protein result in an inefficient hatching enzyme/egg-envelope digestion system in this species); Rhabdoblennius nitidus [Sano 2019]

Expression:
- down-regulated (hatching enzyme genes from Rhabdoblennius nitidus are more weakly expressed than those of the other three noncaregiving fishes); Rhabdoblennius nitidus [Sano 2019]

Localisation:
- secretory granule (immunocytochemical detection); Oryzias latipes [Yasumasu 1992a]
- soluble; Oryzias latipes [Yasumasu 1992a, Yasumasu 1989a, Yasumasu 1989b]

Source tissue:
- first expressed in the pillow anterior to the forebrain of early neurula; Anguilla japonica [Hiroi 2004]
- blastula; Oryzias latipes [Yasumasu 1989a, Yasumasu 1989b]
- branchial arch (in stage 25 embryos, strong expression of HCE found in branchial arches); Fundulus heteroclitus [Kawaguchi 2005]
- embryo; Oryzias latipes, Fundulus heteroclitus, Chrysiptera parasema [Yasumasu 1992a, Lee 1994, Kudo 2004, Kawaguchi 2005, Olivotto 2004, Kawaguchi 2010, Yasumasu 2010]
- embryo (embryo-secreted enzyme); Oryzias latipes [Yasumasu 1992b, Yasumasu 1989a]
- embryo (enzyme production starts at day 2 or 3); Oryzias latipes [Yasumasu 1992b]
- embryo (expression of the enzyme starts early in the embryonic development, i. e. at the late gastrula stage); Oryzias latipes [Yasumasu 2004]
- embryo (finally expressed in the cell mass of the yolk sac of later stage embryos); Anguilla japonica [Hiroi 2004]
- embryo (optic cups stage); Hippocampus abdominalis [Kawaguchi 2016]
- embryo (prehatching embryo); Oryzias latipes [Yasumasu 1989b]
- embryo (secretion of the enzyme); Paralichthys olivaceus [Shi 2006]
- embryo (the enzyme is expressed only in pre-hatching embryos); Oryzias latipes [Kawaguchi 2006]
- eye (in stage 21 embryos, the HCE-expressing cells were located between two eye rudiments); Fundulus heteroclitus [Kawaguchi 2005]
- hatching gland; Oryzias latipes, Anguilla japonica, Fundulus heteroclitus [Yasumasu 1992a, Hiroi 2004, Kawaguchi 2005]
- hatching gland (colocalized with choriolysin L in the secretory granules); Oryzias latipes [Yasumasu 2004]
- hatching liquid (i.e. culture medium after embryos hatched out); Danio rerio [Sano 2008]
- hatching liquid (i.e. culture medium of blastulae); Oryzias latipes [Yasumasu 1992a, Yasumasu 1989a, Yasumasu 1989b, Lee 1994]
- ovarian fluid (ovarian fluid carrying the embryos immediately before the hatching stage); Sebastes schlegelii [Kawaguchi 2008]

Subunits:
- x * 22584, calculated, x * 23000, SDS-PAGE, x * 22789, MALDI-TOF/MS; Sebastes schlegelii [Kawaguchi 2008]
- x * 23 056, calculated, x * 23000, SDS-PAGE, x * 23075, MALDI-TOF/MS; Sebastes schlegelii [Kawaguchi 2008]
- x * 34800, SDS-PAGE; Paralichthys olivaceus [Shi 2006]
- monomer; Oryzias latipes [Yasumasu 2004]
- monomer (1 * 24000, Oryzias latipes, SDS-PAGE); Oryzias latipes [Yasumasu 1989a]

Molecular weight:
- amino acid composition of isomers HCE-1 and HCE-2; Oryzias latipes [Yasumasu 1989a]
- 20000 Da (Oryzias latipes, deduced from sedimentation coefficient); Oryzias latipes [Yasumasu 1989a]
- 22584 Da (x * 22584, calculated, x * 23000, SDS-PAGE, x * 22789, MALDI-TOF/MS); Sebastes schlegelii [Kawaguchi 2008]
- 22700 Da; Oryzias latipes [Kudo 2004]
- 22700 Da (Oryzias latipes, deduced from nucleotide sequence of clone HCE23); Oryzias latipes [Yasumasu 1992b]
- 22789 Da (x * 22584, calculated, x * 23000, SDS-PAGE, x * 22789, MALDI-TOF/MS); Sebastes schlegelii [Kawaguchi 2008]
- 22900 Da (Oryzias latipes, deduced from nucleotide sequence of clone HCE21); Oryzias latipes [Yasumasu 1992b]
- 23000 Da (x * 22584, calculated, x * 23000, SDS-PAGE, x * 22789, MALDI-TOF/MS); Sebastes schlegelii [Kawaguchi 2008]
- 23000 Da (x * 23 056, calculated, x * 23000, SDS-PAGE, x * 23075, MALDI-TOF/MS); Sebastes schlegelii [Kawaguchi 2008]
- 23010 Da (Oryzias latipes, HCE-1, estimation on the basis of amino acid composition); Oryzias latipes [Yasumasu 1989a]
- 23075 Da (x * 23 056, calculated, x * 23000, SDS-PAGE, x * 23075, MALDI-TOF/MS); Sebastes schlegelii [Kawaguchi 2008]
- 23470 Da (Oryzias latipes, HCE-2, estimation on the basis of amino acid composition); Oryzias latipes [Yasumasu 1989a]
- 24000 Da; Oryzias latipes [Yasumasu 2004]
- 24000 Da (1 * 24000, Oryzias latipes, SDS-PAGE); Oryzias latipes [Yasumasu 1989a]
- 24000 Da (SDS-PAGE); Fundulus heteroclitus [Kawaguchi 2005]
- 34800 Da (x * 34800, SDS-PAGE); Paralichthys olivaceus [Shi 2006]

pH optimum:
- pI: 10.2; Oryzias latipes [Yasumasu 1989a]
- 7; Paralichthys olivaceus [Shi 2006]
- 7 (for both HCE isoforms); Fundulus heteroclitus [Kawaguchi 2005]
- 8 (assay at); Fundulus heteroclitus, Oryzias latipes [Kawaguchi 2010, Yasumasu 2010]
- 8 (caseinolytic activity); Oryzias latipes [Yasumasu 1989a]
- 8-8.7 (for choriolytic and caseinolytic activity, respectively); Oryzias latipes [Yasumasu 2004]
- 8.7 (choriolytic activity); Oryzias latipes [Yasumasu 1989a]

pH range:
- pH profile; Paralichthys olivaceus [Shi 2006]
- 6.5-8.9 (about 50% of maximal caseinolytic activity at pH 6.5 and 8.9); Oryzias latipes [Yasumasu 1989a]
- 7.9-9 (about 50% of maximal choriolytic activity at pH 7.9 and 9); Oryzias latipes [Yasumasu 1989a]

Temperature optimum:
- 30 °C (assay at); Oryzias latipes, Fundulus heteroclitus [Yasumasu 1989a, Yasumasu 1989b, Lee 1994, Kawaguchi 2010, Yasumasu 2010]
- 35 °C; Paralichthys olivaceus [Shi 2006]

Temperature range:
- temperature profile; Paralichthys olivaceus [Shi 2006]

Thermal stability:
- 10-40 °C (10 min, gradual decrease of choriolytic activity (10-30% loss)); Oryzias latipes [Yasumasu 1989a]
- 25 °C (4 days, in 50 mM Tris-HCl, 10 mM NaCl, pH 7.5, about 80% loss of choriolytic activity, 0.05% Brij-35 stabilizes, caseinolytic activity is less susceptible to long-term incubation); Oryzias latipes [Yasumasu 1989a]
- 44 °C (10 min, about 50% loss of choriolytic activity); Oryzias latipes [Yasumasu 1989a]
- 50 °C (10 min, about 90% loss of choriolytic activity); Oryzias latipes [Yasumasu 1989a]
- 60 °C (inactivation); Oryzias latipes [Yasumasu 1989a]

Storage:
- 0°C, in the presence of Ca2+ and Mg2+ in addition to Zn2+, 9 weeks; Oryzias latipes [Yasumasu 1989a]

Crystal structure:
- hanging drop vapour-diffusion method, crystals diffracted to 1.34 A resolution; Oryzias latipes [Kudo 2004]

Cloning:
- five copies of MHCE gene including one pseudogene, DNA and amino acid sequence determination and analysis, genetic structure, genes for hatching enzyme MHCE are intron-less, sequence comparison and phylogenetic analysis; Oryzias latipes [Kawaguchi 2006]
- into the pGEM-T vector system; Chrysiptera parasema [Olivotto 2004]
- O2 not identical but closely similar clones HCE21 and HCE23; Oryzias latipes [Yasumasu 1992b]

Purification:
- 2 isomers: HCE-1 and HCE-2, separable by HPLC ion exchange chromatography; Oryzias latipes [Yasumasu 1989a]
- cationic column chromatography; Oryzias latipes [Kudo 2004]
- from hatching liquid; Oryzias latipes [Yasumasu 1992a, Yasumasu 1989a]
- gel filtration, cation exchange column chromatography; Fundulus heteroclitus [Kawaguchi 2005]
- native enzyme 40fold from embryos by gel filtration and anion exchange chromatography; Paralichthys olivaceus [Shi 2006]
- partial; Sebastes schlegelii [Kawaguchi 2008]
- partly purified by cation-exchange column chromatography and gel filtration, two isoforms; Oryzias latipes [Yasumasu 2004]

Application:
- analysis (developmental expression patterns of the Chrysiptera parasema HCE gene are highly similar to that of the medaka HCE gene, hatching enzyme system is highly conserved between marine and freshwater fish species); Chrysiptera parasema [Olivotto 2004]
- analysis (the eel enzymes resemble the high choriolytic enzyme of medaka Oryzias latipes, and the hatching enzymes of the zebra fish Danio rerio and masu salomon Oncorhynchus masou, early differentation profile of eel hatching gland cells is similar to that of medaka, masu salomon and zebra fish, whereas the final location of the gland cells was different among fishes); Anguilla japonica [Hiroi 2004]
- degradation (HCE dissolves the inner layer of the egg envelope to facilitate hatching of the embryo); Oryzias latipes [Yasumasu 2004]

Names used:
- homologue of astacin; Oryzias latipes [Yasumasu 1992b]
- the enzyme is an astacin family zinc endopeptidase; Oryzias latipes [Kawaguchi 2006]
- chorionase; Oryzias latipes [Yasumasu 2004]
- embryo-specific hatching enzyme; Oryzias latipes [Kawaguchi 2006]
- FHCE1; Fundulus heteroclitus [Kawaguchi 2010]
- FHCE2; Fundulus heteroclitus [Kawaguchi 2010]
- hatching enzyme; Oryzias latipes, Paralichthys olivaceus [Kudo 2004, Shi 2006]
- HCE; Anguilla japonica, Fundulus heteroclitus, Oryzias latipes, Chrysiptera parasema, Xiphophorus maculatus, Hippocampus abdominalis, Rhabdoblennius nitidus [Hiroi 2004, Kawaguchi 2005, Yasumasu 2004, Olivotto 2004, Yasumasu 2010, Kawaguchi 2015, Kawaguchi 2016, Sano 2019]
- HCE-1; Oryzias latipes [Kudo 2004]
- HCE1; Sebastes schlegelii [Kawaguchi 2008]
- HCE2; Sebastes schlegelii [Kawaguchi 2008]
- High choriolytic enzyme; Oryzias latipes, Anguilla japonica, Fundulus heteroclitus, Chrysiptera parasema, Xiphophorus maculatus, Hippocampus abdominalis, Rhabdoblennius nitidus [Kudo 2004, Hiroi 2004, Kawaguchi 2005, Yasumasu 2004, Olivotto 2004, Kawaguchi 2010, Kawaguchi 2015, Kawaguchi 2016, Sano 2019]
- medaka hatching enzyme; Oryzias latipes [Kawaguchi 2006]
- MHCE; Oryzias latipes [Kawaguchi 2006]
- PHE; Paralichthys olivaceus [Shi 2006]
- ZHE1; Danio rerio [Sano 2008]

References:
[Yasumasu 1992a] Yasumasu, S.; Katow, S.; Hamazaki, T.S.; Iuchi, I.; Yamagami, K. Two constituent proteases of a teleostean hatching enzyme: concurrent syntheses and packaging in the same secretory granules in discrete arrangement (1992), Dev. Biol., 149, 349-356.
[Yasumasu 1992b] Yasumasu, S.; Yamada, K.; Akasaka, K.; Mitsunaga, K.; Iuchi, I.; Shimada, H.; Yamagami, K. Isolation of cDNAs for LCE and HCE, two constituent proteases of the hatching enzyme of Oryzias latipes, and concurrent expression of their mRNAs during development (1992), Dev. Biol., 153, 250-258.
[Yasumasu 1989a] Yasumasu, S.; Iuchi, I.; Yamagami, K. Purification and partial characterization of high choriolytic enzyme (HCE), a component of the hatching enzyme of the teleost, Oryzias latipes (1989), J. Biochem., 105, 204-211.
[Yasumasu 1989b] Yasumasu, S.; Katow, S.; Umino, Y.; Iuchi, I.; Yamagami, K. A unique proteolytic action of HCE, a constituent protease of a fish hatching enzyme: tight binding to its natural substrate, egg envelope (1989), Biochem. Biophys. Res. Commun., 162, 58-63.
[Lee 1994] Lee, K.S.; Yasumasu, S.; Nomura, K.; Iuchi, I. HCE, a constituent of the hatching enzymes of Oryzias latipes embryos, releases unique proline-rich polypeptides from its natural substrate, the hardened chorion (1994), FEBS Lett., 339, 281-284.
[Kudo 2004] Kudo, N.; Yasumasu, S.; Iuchi, I.; Tanokura, M. Crystallization and preliminary X-ray analysis of HCE-1, a hatching enzyme of medaka fish, Oryzias latipes (2004), Acta crystallogr. Sect. D, 60, 725-726.
[Hiroi 2004] Hiroi, J.; Maruyama, K.; Kawazu, K.; Kaneko, T.; Ohtani-Kaneko, R.; Yasumasu, S. Structure and developmental expression of hatching enzyme genes of the Japanese eel Anguilla japonica: an aspect of the evolution of fish hatching enzyme gene (2004), Dev. Genes Evol., 214, 176-184.
[Kawaguchi 2005] Kawaguchi, M.; Yasumasu, S.; Shimizu, A.; Hiroi, J.; Yoshizaki, N.; Nagata, K.; Tanokura, M.; Iuchi, I. Purification and gene cloning of Fundulus heteroclitus hatching enzyme. A hatching enzyme system composed of high choriolytic enzyme and low choriolytic enzyme is conserved between two different teleosts, Fundulus heteroclitus and medaka Oryzias latipes (2005), FEBS J., 272, 4315-4326.
[Yasumasu 2004] Yasumasu, S.; Yamagami, K. Choriolysin H (2004), Handbook Of Proteolytic Enzymes(Barrett,A. J. ,Rawlings,N. D. ,Woessner,J. F. ,Eds. )Academic Press, 1, 625-627.
[Olivotto 2004] Olivotto, I.; Yasumasu, S.; Gioacchini, G.; Maradonna, F.; Cionna, C.; Carnevali, O. Cloning and expression of high choriolytic enzyme, a component of the hatching enzyme system, during embryonic development of the marine ornamental fish Chrysiptera parasema (2004), Mar. Biol., 145, 1235-1241.
[Kawaguchi 2006] Kawaguchi, M.; Yasumasu, S.; Hiroi, J.; Naruse, K.; Inoue, M.; Iuchi, I. Evolution of teleostean hatching enzyme genes and their paralogous genes (2006), Dev. Genes Evol., 216, 769-784.
[Shi 2006] Shi, Z.; Fan, T.; Cong, R.; Wang, X.; Sun, W.; Yang, L. Purification and characterization of hatching enzyme from flounder Paralichthys olivaceus (2006), Fish Physiol. Biochem., 32, 35-42.
[Kawaguchi 2008] Kawaguchi, M.; Nakagawa, M.; Noda, T.; Yoshizaki, N.; Hiroi, J.; Nishida, M.; Iuchi, I.; Yasumasu, S. Hatching enzyme of the ovoviviparous black rockfish Sebastes schlegelii - environmental adaptation of the hatching enzyme and evolutionary aspects of formation of the pseudogene (2008), FEBS J., 275, 2884-2898.
[Sano 2008] Sano, K.; Inohaya, K.; Kawaguchi, M.; Yoshizaki, N.; Iuchi, I.; Yasumasu, S. Purification and characterization of zebrafish hatching enzyme - an evolutionary aspect of the mechanism of egg envelope digestion (2008), FEBS J., 275, 5934-5946.
[Kawaguchi 2010] Kawaguchi, M.; Yasumasu, S.; Shimizu, A.; Sano, K.; Iuchi, I.; Nishida, M. Conservation of the egg envelope digestion mechanism of hatching enzyme in euteleostean fishes (2010), FEBS J., 277, 4973-4987.
[Yasumasu 2010] Yasumasu, S.; Kawaguchi, M.; Ouchi, S.; Sano, K.; Murata, K.; Sugiyama, H.; Akema, T.; Iuchi, I. Mechanism of egg envelope digestion by hatching enzymes, HCE and LCE in medaka, Oryzias latipes (2010), J. Biochem., 148, 439-448.
[Kawaguchi 2015] Kawaguchi, M.; Tomita, K.; Sano, K.; Kaneko, T. Molecular events in adaptive evolution of the hatching strategy of ovoviviparous fishes (2015), J. Exp. Zool. B, 324, 41-50 .
[Kawaguchi 2016] Kawaguchi, M.; Nakano, Y.; Kawahara-Miki, R.; Inokuchi, M.; Yorifuji, M.; Okubo, R.; Nagasawa, T.; Hiroi, J.; Kono, T.; Kaneko, T. An evolutionary insight into the hatching strategies of pipefish and seahorse embryos (2016), J. Exp. Zool. B Mol. Dev. Evol., 326, 125-135 .
[Sano 2019] Sano, K.; Yokoyama, R.; Kitano, T.; Takegaki, T.; Kitazawa, N.; Kaneko, T.; Nishino, Y.; Yasumasu, S.; Kawaguchi, M. Male parental assistance in embryo hatching of barred-chin blenny Rhabdoblennius nitidus (2019), J. Exp. Zool. B Mol. Dev. Evol., 332, 81-91 .